S-adenosylmethionine Regulates Ubiquitin-Conjugating Enzyme 9 Protein Expression and Sumoylation in Murine Liver and Human Cancers
S-adenosylmethionine Regulates Ubiquitin-Conjugating Enzyme 9 Protein Expression and Sumoylation in Murine Liver and Human Cancers. Maria Lauda Tomasi, et al. Hepatology. ;56(3):982-993. PMC3378793, Fig. 8

Under physiological conditions, Cdc2 phosphorylates Ubc9 at a basal level. In cancer and conditions of increased oxidative stress (which occurs when hepatic SAMe level is reduced), expression of Ubc9 and Cdc2 is increased leading to higher phospho-Ubc9 level and increased Ubc9 stability, resulting in increased protein sumoylation. This pathway can be disrupted by SAMe or MTA treatment, which can inhibit Cdc2 at the mRNA level to lower Cdc2-mediated Ubc9 phosphorylation, resulting in reduced Ubc9 protein level and protein sumoylation.

Text mining of the figure suggests these Homo sapiens genes: UBE2I, UBE2H, POLD1
